Type: synthetic organic

Targets:
Cav3.1 [Cacna1g] (channel blocker, pore blocker; pIC50 7.0; rat; PMID 21821734)
Cav3.2 [Cacna1h] (channel blocker, pore blocker; pIC50 7.0; rat; PMID 21821734)
Cav3.3 [Cacna1i] (channel blocker, pore blocker; pIC50 7.0; rat; PMID 21821734)

Ligand: TTA-P2